Regulated entity: PHKA2
Type: protein
Organism: Homo sapiens
Identifier: P46019
Protein name: Phosphorylase b kinase regulatory subunit alpha, liver isoform

Curated causal relations that act on it:
PKA (protein family: PRKACA, PRKACG, PRKACB) down-regulates the activity of PHKA2 by phosphorylation.
  Evidence (PMID 10487978; Homo sapiens): Phosphorylation of the alpha and beta subunits by the 3',5'-cyclic adenosine monophosphate (cAMP)-dependent protein kinase (PKA) also relieves inhibition of the gamma subunit and thereby activates the enzyme.

PRKACA (cAMP-dependent protein kinase catalytic subunit alpha) down-regulates the activity of PHKA2 by phosphorylation.
  Evidence (PMID 10487978; Homo sapiens): Phosphorylation of the alpha and beta subunits by the 3',5'-cyclic adenosine monophosphate (cAMP)-dependent protein kinase (PKA) also relieves inhibition of the gamma subunit and thereby activates the enzyme.

PRKACB (cAMP-dependent protein kinase catalytic subunit beta) down-regulates the activity of PHKA2 by phosphorylation.
  Evidence (PMID 10487978; Homo sapiens): Phosphorylation of the alpha and beta subunits by the 3',5'-cyclic adenosine monophosphate (cAMP)-dependent protein kinase (PKA) also relieves inhibition of the gamma subunit and thereby activates the enzyme.

PRKACG (cAMP-dependent protein kinase catalytic subunit gamma) down-regulates the activity of PHKA2 by phosphorylation.
  Evidence (PMID 10487978; Homo sapiens): Phosphorylation of the alpha and beta subunits by the 3',5'-cyclic adenosine monophosphate (cAMP)-dependent protein kinase (PKA) also relieves inhibition of the gamma subunit and thereby activates the enzyme.